A mathematical model

Component membrane
  values: V = -60 millivolt, Cm = 14 picoF, i_app = 15 picoA
  d(V)/dtime = (i_app - (i_Na + i_Ca_L + i_Ca_T + i_K_dr + i_M + i_ir + i_d)) / Cm
Component sodium_current
  values: g_Na = 60 nanoS, V_Na = 60 millivolt
  i_Na = g_Na * O * (V - V_Na)
  O = A^3
Component A
  values: A = 1
  d(A)/dtime = alpha * D + k1_ * A_ - (beta * A + k1 * A)
Component A_
  values: A_ = 0
  d(A_)/dtime = alpha * a * D_ + k1 * A - (beta / a * A_ + k1_ * A_)
Component D
  values: D = 0
  d(D)/dtime = beta * A + k2_ * D_ - (alpha * D + k2 * D)
Component D_
  values: D_ = 0
  d(D_)/dtime = beta / a * A_ + k2 * D - (alpha * a * D_ + k2_ * D_)
Component reaction_constants
  values: k1 = 0.3 first order rate constant, k1_ = 0.03 first order rate constant, k2 = 0.001 first order rate constant, k2_ = 0.01 first order rate constant
  alpha = 10 / (1 + exp((-(V + 6)) / 10))
  beta = 10 / (1 + exp((V + 54.4) / 4.6))
  a = sqrt(k1 * k2_ / (k1_ * k2))
Component L_type_calcium_current
  values: V_Ca = 100 millivolt, g_Ca_L = 1.3 nanoS
  i_Ca_L = g_Ca_L * m^2 * (V - V_Ca)
Component L_type_calcium_current_m_gate
  values: m = 0, Vh = 40 millivolt
  d(m)/dtime = (m_infinity - m) / tau_m
  m_infinity = 1 / (1 + exp((-(V - Vh)) / 12))
  tau_m = 5 / (exp((V + 15) / 25) + exp((-(V + 15)) / 25))
Component T_type_calcium_current
  values: g_Ca_T = 0.94 nanoS
  i_Ca_T = g_Ca_T * m^2 * h * (V - V_Ca)
Component T_type_calcium_current_m_gate
  values: m = 0
  d(m)/dtime = (m_infinity - m) / tau_m
  m_infinity = 1 / (1 + exp((-(V - 56.1)) / 10))
  tau_m = 7 / (exp((V + 50) / 9) + exp((-(V + 50)) / 9)) + 0.8
Component T_type_calcium_current_h_gate
  values: h = 0, tau_h = 22 millisecond
  d(h)/dtime = (h_infinity - h) / tau_h
  h_infinity = 1 / (1 + exp((V + 86.4) / 4.7))
Component delayed_rectifier_K_channel_current
  values: V_K = -80 millivolt, g_K_dr = 20 nanoS
  i_K_dr = g_K_dr * n^4 * h * (V - V_K)
Component delayed_rectifier_K_channel_current_n_gate
  values: n = 0
  d(n)/dtime = (n_infinity - n) / tau_n
  n_infinity = 1 / (1 + exp((-(V + 25)) / 15))
  tau_n = 15 / (exp((V + 30) / 15) + exp((-(V + 30)) / 15)) + 1
Component delayed_rectifier_K_channel_current_h_gate
  values: h = 0, tau_h = 1000 millisecond
  d(h)/dtime = (h_infinity - h) / tau_h
  h_infinity = 0.7 / (1 + exp((-(V + 35)) / 10)) + 0.3
Component M_like_K_current
  values: g_M = 4 nanoS
  i_M = g_M * n * (V - V_K)
Component M_like_K_current_n_gate
  values: n = 0
  d(n)/dtime = (n_infinity - n) / tau_n
  n_infinity = 1 / (1 + exp((-(V + 37)) / 4))
  tau_n = 80 / (exp((V + 30) / 15) + exp((-(V + 30)) / 15))
Component inward_rectifier_K_current
  values: g_ir = 1.71 nanoS
  i_ir = g_ir * n_infinity * (V - V_K)
Component inward_rectifier_K_current_n_gate
  n_infinity = 0.8 * 1 / (1 + exp((V + 80) / 12)) + 0.2
Component inward_leak_current
  values: g_d = 0.044 nanoS
  i_d = g_d * (V - V_Ca)

This is Amplitude-Dependent Spike-Broadening In GnRH-Secreting Neurons (CellML model, repository NSR-Physiome/JSim).

Publication: PMID 10968994

This model runs in OpenCell and COR and the units are consistent throughout. Although it is a accurate reproduction of the published model it does not recreate the published results. Although the steady state values for some parameters are similar to published results, the model does not recreate the bursting seen in the paper and a stimulus protocl might need to be added.
ABSTRACT: In GnRH-secreting (GT1) neurons, activation of Ca(2+)-mobilizing receptors induces a sustained membrane depolarization that shifts the profile of the action potential (AP) waveform from sharp, high-amplitude to broad, low-amplitude spikes. Here we characterize this shift in the firing pattern and its impact on Ca(2+) influx experimentally by using prerecorded sharp and broad APs as the voltage-clamp command pulse. As a quantitative test of the experimental data, a mathematical model based on the membrane and ionic current properties of GT1 neurons was also used. Both experimental and modeling results indicated that inactivation of the tetrodotoxin-sensitive Na(+) channels by sustained depolarization accounted for a reduction in the amplitude of the spike upstroke. The ensuing decrease in tetraethylammonium-sensitive K(+) current activation slowed membrane repolarization, leading to AP broadening. This change in firing pattern increased the total L-type Ca(2+) current and facilitated AP-driven Ca(2+) entry. The leftward shift in the current-voltage relation of the L-type Ca(2+) channels expressed in GT1 cells allowed the depolarization-induced AP broadening to facilitate Ca(2+) entry despite a decrease in spike amplitude. Thus the gating properties of the L-type Ca(2+) channels expressed in GT1 neurons are suitable for promoting AP-driven Ca(2+) influx in receptor- and non-receptor-depolarized cells.
The original paper reference is cited below:
Amplitude-Dependent Spike-Broadening and Enhanced Ca2+ Signaling in GnRH-Secreting Neurons, Fredrick Van Goor, Andrew P. LeBeau, Lazar Z. Krsmanovic, Arthur Sherman, Kevin J. Catt and Stanko S. Stojikovic, 2000, Biophysical Journal, 79, 1310-1323. PubMed ID: 10968994